Pathway figure: Intertwined Relation between the Endoplasmic Reticulum and Mitochondria in Ischemic Stroke
Paper: Intertwined Relation between the Endoplasmic Reticulum and Mitochondria in Ischemic Stroke. Jianhua Peng, et al. Oxid Med Cell Longev. 2022;2022:3335887. PMC9072026, F1
Automatic matches of the figure's words to Homo sapiens gene names (unchecked): BAX, CASP12, ATF4, CASP9, ATF6

Caption: Pathological signaling pathway involving mitochondrial damage, ROS production, and ER stress. Postischemic accident produces glutamate excitotoxicity, leading to increased influx of Ca2+ ions. The excessive influx of Ca2+ causes mitochondrial damage and an increase in ROS production, which further causes ER stress. Prolonged ER stress causes activation of unfolded protein response through protein kinase RNA-like endoplasmic reticulum kinase (PERK), activating transcription factor 6 (ATF6), and inositol-requiring kinase 1α (IRE1α). Activated PERK phosphorylates eukaryotic factor 2a (elF2α), which suppresses global protein synthesis and activates transcription factor 4 (ATF-4). PERK activation and subsequent elF2α phosphorylation elevate ATF4 which induces cell death by upregulation of Bcl-2 family members and the key transcription factor C/EBP homologous protein (CHOP), which in turn regulates transcription of Bcl-2 family members. Thus, CHOP plays a crucial role in determining the cellular fate by alternating the levels of Bcl-2 members towards apoptosis. Under the ischemic condition, neuronal apoptosis is instigated by Bcl-2 family members, including Bax and Bak, which cause mitochondrial structural damage and enable the release of cytochrome C. Release cytochrome C interacts with apoptotic protease activating factor-1 (Apaf-1) to form the apoptosome, and caspase-9 is activated. Caspase-12, an ER membrane-associated caspase, is upregulated by glutamate excitotoxicity, which facilitates caspase cascade, further provoking cellular death.
